Pathway figure: What a Tangled Web We Weave: Emerging Resistance Mechanisms to Inhibition of the Phosphoinositide 3-kinase Pathway
Paper: What a Tangled Web We Weave: Emerging Resistance Mechanisms to Inhibition of the Phosphoinositide 3-kinase Pathway. Samuel J. Klempner, et al. Cancer Discov. ;3(12):10.1158/2159-8290.CD-13-0063. PMC3864542, F1a
Text mining of the figure suggests these Homo sapiens genes: SMC3, PTEN, IRS1, AKT1, AKT2, AKT3, MTOR, RPTOR, RPS6KB1, EIF4EBP1, EIF4E, EIF4E2, EIF4E3, CTAA1, LNPEP, SERPINB6, HACD1, CAP1, SORBS1, BRD4, CAP2

Caption: Inhibition of mTORC1 results in feedback PI3K activation. In the presence of increased PI3K activity p70/S6K provides basal negative feedback to PI3K signaling via phosphorylating IRS1 and targeting it for degradation, thus decreasing positive input into the PI3K pathway (A). In the presence of mTORC1 inhibition there is a decrease in p70/S6K-mediated IRS1 phosphorylation, thereby stabilizing the protein and allowing for positive input into the PI3K pathway (B). Dotted lines represent multiple steps not shown graphically, line strength represents relative activation. RTK; receptor tyrosine kinase, PI3K; phosphoinositide 3-kinase, PTEN; phosphatase and tensin homolog, IRS1; insulin receptor substrate 1, AKT; protein kinase B, mTORC1; mammalian target of rapamycin complex 1, S6K1; ribosomal protein S6 kinase, 4E-BP1; Eukaryotic translation initiation factor 4E-binding protein 1, eIF4E; eukaryotic translation initiation factor 4-E.
